Source: MetaCyc pathway diagram

Processes:
1. N-acetylneuraminate <=> pyruvate + N-acetyl-D-mannosamine
   catalysed by: N-acetylneuraminate lyase; NanA; NanA (inhibited by DL-glyceraldehyde, Cu2+, diethylpyrocarbonate, pyruvate, p-chloromercuribenzoate, Fe2+, 4-oxo-N-acetylneuraminate, N-bromosuccinimide, dihydroxyacetone, hydroxypyruvate); NanL
2. ATP + N-acetyl-D-mannosamine => ADP + H+ + N-acetyl-D-mannosamine 6-phosphate
   catalysed by: NanK (needs or is activated by Mg2+); GNE; NanK
3. N-acetyl-D-mannosamine 6-phosphate => N-acetyl-D-glucosamine 6-phosphate
   catalysed by: NanE

The pathway described above is: N-acetylneuraminate and N-acetylmannosamine degradation I

Identifier: PWY0-1324
